# ANKRD11-HDAC3 complex

Organism: Homo sapiens
Source: CORUM
Cell line: HeLa cells; 293T cells
Purification: two hybrid; coimmunoprecipitation; far western blotting; pull down
Reference: PMID 15184363

A co-immunoprecipitation assay demonstrated the formation of an ANCO-1/HDAC3 protein complex in vivo. ANCO-1 did not colocalize with the nuclear HDAC1 or the cytoplasmic HDAC6.

Subunits (2):
- ANKRD11 (ankyrin repeat domain 11): Ankyrin repeat domain-containing protein 11
- HDAC3 (histone deacetylase 3): Histone deacetylase 3

Synonyms: ANCO1-HDAC3 complex
Functions: ankyrin binding; negative regulation of DNA-templated transcription
